Pathway figure: Schematic representation of the GB biosynthetic pathway in A
Paper: Pathway of Glycine Betaine Biosynthesis in Aspergillus fumigatus. Karine Lambou, et al. Eukaryot Cell. 2013 Jun;12(6):853-863. PMC3675988, F2

Caption: Schematic representation of the GB biosynthetic pathway in A. fumigatus. The first step in the biosynthetic pathway is the conversion of choline to BA catalyzed by AfChoAp in the presence of the flavin cofactor. BA is then released from the active site of AfChoAp and undergoes a fast hydration reaction in aqueous solution that results in the formation of gem-diol-choline (box). The gem-diol-choline is further oxidized to GB in a reaction catalyzed by AfChoAp. The aldehyde can also be further oxidized to GB by AfBadAp in a reaction that requires NAD+ as the oxidizing substrate for the enzyme. Note that the methyl groups have been represented as lines in the intermediate steps of the reaction.
